2-hydroxybutyric acid
Mus musculus, Comparative Toxicogenomics Database, MeSH C031570

Effects on cell and tissue processes:
- [Tretinoin affects butyrate metabolic process] which results in increased abundance of 2-hydroxybutyric acid, in Fetus, Palate (PMID 37278767)
- [Podophyllotoxin affects carboxylic acid metabolic process] which results in increased abundance of 2-hydroxybutyric acid, in Heart (PMID 39706312)
- [[Azoxymethane co-treated with Dextran Sulfate] affects metabolic process] which results in increased abundance of 2-hydroxybutyric acid, in Serum (PMID 32537472)
- Quercetin inhibits the reaction [[[Azoxymethane co-treated with Dextran Sulfate] affects metabolic process] which results in increased abundance of 2-hydroxybutyric acid], in Serum (PMID 32537472)
